Rpain (MGI:MGI:1916973)
Organism: Mus musculus
Type: Gene Ontology causal activity model

Annotated activities:
- Rpain acts causally upstream of or within response to UV [GO_REF:0000008]
- Rpain acts causally upstream of or within DNA recombination [GO_REF:0000008]
- Rpain acts causally upstream of or within DNA-templated DNA replication [GO_REF:0000008]
- Rpain acts causally upstream of or within DNA repair [GO_REF:0000008]
- Rpain acts causally upstream of or within protein import into nucleus [GO_REF:0000008]
- Rpain has protein-containing complex binding [GO_REF:0000008]
Other statements:
- Rpain (located in PML body) [GO_REF:0000008]
- Rpain (located in cytoplasm) [GO_REF:0000008]